MNXR194408: meromycolic acid 3-oxoacyl-(acyl carrier protein) synthase I

Reaction: holo-[ACP] (MNXM1091285) + a 3-oxo-ultra-long-chain mono-unsaturated fatty acyl-[ACP] (MNXM1135015) + CO2 (MNXM13) = an ultra-long-chain mono-unsaturated fatty acyl-[ACP] (MNXM1135018) + carboxyacetyl-[acyl-carrier protein] (MNXM731937)
Not balanced or not checked.
EC numbers: 2.3.1.293 (meromycolic acid 3-oxoacyl-(acyl carrier protein) synthase I)

The same reaction in each source database:
- Rhea 65312: an ultra-long-chain mono-unsaturated fatty acyl-[ACP] + malonyl-[ACP] + H(+) = a 3-oxo-ultra-long-chain mono-unsaturated fatty acyl-[ACP] + holo-[ACP] + CO2
